EC 3.4.22.41: cathepsin F (BRENDA) (part 2 of 2)
Reaction: The recombinant enzyme cleaves synthetic substrates with Phe and Leu (better than Val) in P2, with high specificity constant (kcat/Km) comparable to that of cathepsin L

Protein in Rattus norvegicus: Ctsf (Q499S6) (Wistar rat) [Maubach 2008]
Substrates and products in Rattus norvegicus: benzyloxycarbonyl-Arg-Arg-4-methylcoumaryl-7-amide + H2O -> benzyloxycarbonyl-Arg-Arg + 7-amino-4-methylcoumarin [Maubach 2008]; benzyloxycarbonyl-Leu-Arg-4-methylcoumaryl-7-amide + H2O -> benzyloxycarbonyl-Leu-Arg + 7-amino-4-methylcoumarin [Maubach 2008]
Inhibitors (-) in Rattus norvegicus: downregulation of cathepsin F mRNA by E-64d; treatment with retinol/palmitic acid increases mRNA-level of cystatin B coupled with decrease in cathepsin F activity; treatment with retinol/palmitic acid increases mRNA-level of cystatin C coupled with decrease in cathepsin F activity [Maubach 2008]
Specific activity in Rattus norvegicus: adding E-64d (inhibitor) results in drastically inhibition of enzyme activity in cytosol and nucleus, fluorescence-labeled peptide substrate (benzyloxycarbonyl-Leu-Arg-4-methylcoumaryl-7-amide) with excitation wavelength 380 nm and emission wavelength 460 nm, confirmed by cathepsin F siRNA treatment [Maubach 2008]; higher activity in nucleus than in cytosol, fluorescence-labeled peptide substrate (benzyloxycarbonyl-Leu-Arg-4-methylcoumaryl-7-amide) with excitation wavelength 380 nm and emission wavelength 460 nm, differentiation between cathepsin F and other cathepsins by using specific inhibitors and substrates [Maubach 2008]
Localisation in Rattus norvegicus: cytosol (Western blot) [Maubach 2008]; nucleus (immunofluorescence microscopy, fluorescence-labeled peptide substrate (benzyloxycarbonyl-Leucin-Arginin-4-methylcoumaryl-7-amide) with excitation wavelength 380 nm and emission wavelength 460 nm) [Maubach 2008]; nucleus (Western blot, immunofluorescence microscopy, fluorescence-labeled peptide substrate (benzyloxycarbonyl-Leu-Arg-4-methylcoumaryl-7-amide) with excitation wavelength 380 nm and emission wavelength 460 nm) [Maubach 2008]
Source tissue in Rattus norvegicus: hematopoietic stem cell [Maubach 2008]; HSC-2 cell [Maubach 2008]
Cloning in Rattus norvegicus: cDNA cloned from primary HSCs using RACE-PCR [Maubach 2008]
Names used in Rattus norvegicus: cathepsin f [Maubach 2008]

Protein in Teladorsagia circumcincta: Q218Y2 (common abomasal nematode parasite of sheep) [Redmond 2006]
Natural substrates and products in Teladorsagia circumcincta: cathepsin F-1 is developmentally regulated [Redmond 2006]
Localisation in Teladorsagia circumcincta: extracellular (the enzyme is secreted) [Redmond 2006]
Source tissue in Teladorsagia circumcincta: larva (stage L4) [Redmond 2006]; temporal/developmental expression pattern [Redmond 2006]
Subunits in Teladorsagia circumcincta: x * 41097, Tci-CF-1, amino acid sequence calculation [Redmond 2006]
Molecular weight in Teladorsagia circumcincta: 41097 Da (x * 41097, Tci-CF-1, amino acid sequence calculation) [Redmond 2006]
Cloning in Teladorsagia circumcincta: DNA and amino acid sequence determination and analysis, sequence comparison and phylogenetic analysis [Redmond 2006]
Application in Teladorsagia circumcincta: medicine (the enzyme is immunogenic and a possible target for development of vaccines for teladorsagiosis) [Redmond 2006]
Names used in Teladorsagia circumcincta: cathepsin F-1 [Redmond 2006]; cf1 [Redmond 2006]; Tci-CF-1 [Redmond 2006]

Protein in Oryctolagus cuniculus: studied in [Dingle 1977]
Inhibitors (-) in Oryctolagus cuniculus: Chloroquine [Dingle 1977]
Specific activity in Oryctolagus cuniculus: assay method [Dingle 1977]
Localisation in Oryctolagus cuniculus: lysosome [Dingle 1977]
Source tissue in Oryctolagus cuniculus: cartilage [Dingle 1977]
pH stability in Oryctolagus cuniculus: 4.5 (best value for crude extracts) [Dingle 1977]
Storage in Oryctolagus cuniculus: -20°C, crude extract 2 years stable [Dingle 1977]; 4°C, purified enzyme, 24 h, 50% loss of activity [Dingle 1977]

Protein in Sus scrofa: studied in [Ramos 2008]; italian large white pig [Russo 2008]
Inhibitors (-) in Sus scrofa: cystatin B [Russo 2008]
Localisation in Sus scrofa: lysosome [Ramos 2008, Russo 2008]
Application in Sus scrofa: food industry (CTSF gene (encoding cathepsin F) is a suitable marker for screening pigs to improve cured weight and yield for country ham production) [Ramos 2008]; food industry (CTSF gene is a suita marker for screening pigs to leimprove meat quality. CTSF gene is associated with estimated breeding values: average daily gain, lean cuts, and backfat thickness) [Russo 2008]; food industry (CTSF gene is a suitable marker for screening pigs to improve meat quality. CTSF gene is associated with estimated breeding values: average daily gain, lean cuts, and backfat thickness) [Russo 2008]
Names used in Sus scrofa: cathepsin f [Ramos 2008, Russo 2008]

Protein in Nephilengys cruentata: studied in [Fuzita 2015]
Inhibitors (-) in Nephilengys cruentata: E-64 [Fuzita 2015]
Source tissue in Nephilengys cruentata: digestive fluid [Fuzita 2015]; midgut diverticulum [Fuzita 2015]
Names used in Nephilengys cruentata: CatF [Fuzita 2015]

References:
[Dingle 1977] Dingle, J.T.; Blow, A.M.J.; Barrett, A.J.; Martin, P.E.N. Proteoglycan-degrading enzymes. A radiochemical assay method and the detection of a new enzyme, cathepsin F (1977), Biochem. J., 167, 775-785.
[Redmond 2006] Redmond, D.L.; Smith, S.K.; Halliday, A.; Smith, W.D.; Jackson, F.; Knox, D.P.; Matthews, J.B. An immunogenic cathepsin F secreted by the parasitic stages of Teladorsagia circumcincta (2006), Int. J. Parasitol., 36, 277-286.
[Ramos 2008] Ramos, A.M.; Glenn, K.L.; Serenius, T.V.; Stalder, K.J.; Rothschild, M.F. Genetic markers for the production of US country hams (2008), J. Anim. Breed. Genet., 125, 248-257.
[Russo 2008] Russo, V.; Fontanesi, L.; Scotti, E.; Beretti, F.; Davoli, R.; Nanni Costa, L.; Virgili, R.; Buttazzoni, L. Single nucleotide polymorphisms in several porcine cathepsin genes are associated with growth, carcass, and production traits in Italian Large White pigs (2008), J. Anim. Sci., 86, 3300-3314.
[Maubach 2008] Maubach, G.; Lim, M.C.; Zhuo, L. Nuclear cathepsin F regulates activation markers in rat hepatic stellate cells (2008), Mol. Biol. Cell, 19, 4238-4248.
[Fuzita 2015] Fuzita, F.J.; Pinkse, M.W.; Verhaert, P.D.; Lopes, A.R. Cysteine cathepsins as digestive enzymes in the spider Nephilengys cruentata (2015), Insect Biochem. Mol. Biol., 60, 47-58.